Text mining of the figure suggests these Homo sapiens genes: YY1AP1, TNFSF14

Caption: A. Under normal conditions, growth signals activate the Hippo signaling pathway, causing the activation of YAP/TAZ complex. This complex translocates into the nucleus to form YAP/TEAD which activates several growth factors, leading to cell growth and proliferation. B. Verteporfin blocks the translocation of YAP/TAZ into the nucleus, thus inhibiting cell growth and survival.
Paper: Photosensitizers in prostate cancer therapy. Taher Gheewala, et al. Oncotarget. 2017 May 2;8(18):30524-30538. PMC5444762, F5
Pathway figure: Photosensitizers in prostate cancer therapy
